4-(5-(4-chlorophenyl)-3-(trifluoromethyl)-1H-pyrazol-1-yl)benzenesulfonamide
Homo sapiens, Comparative Toxicogenomics Database, MeSH C119130

4-(5-(4-chlorophenyl)-3-(trifluoromethyl)-1H-pyrazol-1-yl)benzenesulfonamide results in decreased expression of protein:
- BIRC3 (PMID 12837940)
- SLC31A1 (PMID 21177414)
- YWHAE (PMID 17409426)

4-(5-(4-chlorophenyl)-3-(trifluoromethyl)-1H-pyrazol-1-yl)benzenesulfonamide results in decreased activity of protein:
- PTGS2 (PMID 15870389)

4-(5-(4-chlorophenyl)-3-(trifluoromethyl)-1H-pyrazol-1-yl)benzenesulfonamide results in increased expression of mRNA:
- TNFRSF10B (PMID 12203115)

Interactions in context:
- [4-(5-(4-chlorophenyl)-3-(trifluoromethyl)-1H-pyrazol-1-yl)benzenesulfonamide results in decreased expression of YWHAE protein] which results in increased localization of BAD protein (PMID 17409426)
- 4-(5-(4-chlorophenyl)-3-(trifluoromethyl)-1H-pyrazol-1-yl)benzenesulfonamide results in increased cleavage of and results in increased activity of CASP3 protein (PMID 12203115)
- TNFSF10 protein promotes the reaction [4-(5-(4-chlorophenyl)-3-(trifluoromethyl)-1H-pyrazol-1-yl)benzenesulfonamide results in increased cleavage of and results in increased activity of CASP3 protein] (PMID 12203115)
- 4-(5-(4-chlorophenyl)-3-(trifluoromethyl)-1H-pyrazol-1-yl)benzenesulfonamide results in increased cleavage of and results in increased activity of CASP8 protein (PMID 12203115)
- TNFSF10 protein promotes the reaction [4-(5-(4-chlorophenyl)-3-(trifluoromethyl)-1H-pyrazol-1-yl)benzenesulfonamide results in increased cleavage of and results in increased activity of CASP8 protein] (PMID 12203115)
- 4-(5-(4-chlorophenyl)-3-(trifluoromethyl)-1H-pyrazol-1-yl)benzenesulfonamide results in increased cleavage of and results in increased activity of CASP9 protein (PMID 12203115)
- TNFSF10 protein promotes the reaction [4-(5-(4-chlorophenyl)-3-(trifluoromethyl)-1H-pyrazol-1-yl)benzenesulfonamide results in increased cleavage of and results in increased activity of CASP9 protein] (PMID 12203115)
- 4-(5-(4-chlorophenyl)-3-(trifluoromethyl)-1H-pyrazol-1-yl)benzenesulfonamide inhibits the reaction [4-(N-methyl-N-nitrosamino)-1-(3-pyridyl)-1-butanone results in decreased expression of CDKN1A protein] (PMID 18805435)
- 4-(5-(4-chlorophenyl)-3-(trifluoromethyl)-1H-pyrazol-1-yl)benzenesulfonamide inhibits the reaction [Nicotine results in decreased expression of CDKN1A protein] (PMID 18805435)
- 4-(5-(4-chlorophenyl)-3-(trifluoromethyl)-1H-pyrazol-1-yl)benzenesulfonamide inhibits the reaction [4-(N-methyl-N-nitrosamino)-1-(3-pyridyl)-1-butanone results in decreased expression of CDKN1B protein] (PMID 18805435)
- 4-(5-(4-chlorophenyl)-3-(trifluoromethyl)-1H-pyrazol-1-yl)benzenesulfonamide inhibits the reaction [Nicotine results in decreased expression of CDKN1B protein] (PMID 18805435)
- Gefitinib promotes the reaction [[Zoledronic Acid co-treated with 4-(5-(4-chlorophenyl)-3-(trifluoromethyl)-1H-pyrazol-1-yl)benzenesulfonamide] results in decreased expression of CDKN1B protein] (PMID 16322342)
- [Zoledronic Acid co-treated with 4-(5-(4-chlorophenyl)-3-(trifluoromethyl)-1H-pyrazol-1-yl)benzenesulfonamide] results in decreased expression of CDKN1B protein (PMID 16322342)
- 4-(5-(4-chlorophenyl)-3-(trifluoromethyl)-1H-pyrazol-1-yl)benzenesulfonamide affects the reaction [[Water Pollutants results in increased abundance of naphthenic acid] which results in increased expression of KLF4 mRNA] (PMID 35259347)
- Gefitinib promotes the reaction [[Zoledronic Acid co-treated with 4-(5-(4-chlorophenyl)-3-(trifluoromethyl)-1H-pyrazol-1-yl)benzenesulfonamide] results in decreased phosphorylation of MAPK1 protein] (PMID 16322342)
- [Zoledronic Acid co-treated with 4-(5-(4-chlorophenyl)-3-(trifluoromethyl)-1H-pyrazol-1-yl)benzenesulfonamide] results in decreased phosphorylation of MAPK1 protein (PMID 16322342)
- Gefitinib promotes the reaction [[Zoledronic Acid co-treated with 4-(5-(4-chlorophenyl)-3-(trifluoromethyl)-1H-pyrazol-1-yl)benzenesulfonamide] results in decreased phosphorylation of MAPK3 protein] (PMID 16322342)
- [Zoledronic Acid co-treated with 4-(5-(4-chlorophenyl)-3-(trifluoromethyl)-1H-pyrazol-1-yl)benzenesulfonamide] results in decreased phosphorylation of MAPK3 protein (PMID 16322342)
- [4-(5-(4-chlorophenyl)-3-(trifluoromethyl)-1H-pyrazol-1-yl)benzenesulfonamide results in decreased activity of PTGS2 protein] inhibits the reaction [4-(N-methyl-N-nitrosamino)-1-(3-pyridyl)-1-butanone results in increased abundance of Dinoprostone] (PMID 18805435)
- [4-(5-(4-chlorophenyl)-3-(trifluoromethyl)-1H-pyrazol-1-yl)benzenesulfonamide results in decreased activity of PTGS2 protein] inhibits the reaction [Nicotine results in increased abundance of Dinoprostone] (PMID 18805435)
- [4-(5-(4-chlorophenyl)-3-(trifluoromethyl)-1H-pyrazol-1-yl)benzenesulfonamide results in decreased activity of PTGS2 protein] which results in decreased abundance of Dinoprostone (PMID 21177414)
- Gefitinib promotes the reaction [[Zoledronic Acid co-treated with 4-(5-(4-chlorophenyl)-3-(trifluoromethyl)-1H-pyrazol-1-yl)benzenesulfonamide] results in decreased expression of PTGS2 protein] (PMID 16322342)
- PTGS2 protein affects the reaction [4-(5-(4-chlorophenyl)-3-(trifluoromethyl)-1H-pyrazol-1-yl)benzenesulfonamide results in decreased expression of YWHAE protein] (PMID 17409426)
- [Zoledronic Acid co-treated with 4-(5-(4-chlorophenyl)-3-(trifluoromethyl)-1H-pyrazol-1-yl)benzenesulfonamide] results in decreased expression of PTGS2 protein (PMID 16322342)
- 4-(5-(4-chlorophenyl)-3-(trifluoromethyl)-1H-pyrazol-1-yl)benzenesulfonamide inhibits the reaction [4-(N-methyl-N-nitrosamino)-1-(3-pyridyl)-1-butanone results in increased phosphorylation of RB1 protein] (PMID 18805435)
- 4-(5-(4-chlorophenyl)-3-(trifluoromethyl)-1H-pyrazol-1-yl)benzenesulfonamide inhibits the reaction [Nicotine results in increased phosphorylation of RB1 protein] (PMID 18805435)
- [4-(5-(4-chlorophenyl)-3-(trifluoromethyl)-1H-pyrazol-1-yl)benzenesulfonamide results in decreased expression of SLC31A1 protein] which results in decreased import of and results in decreased susceptibility to Cisplatin (PMID 21177414)
- TNFSF10 protein affects the susceptibility to 4-(5-(4-chlorophenyl)-3-(trifluoromethyl)-1H-pyrazol-1-yl)benzenesulfonamide (PMID 12203115)
- 4-(5-(4-chlorophenyl)-3-(trifluoromethyl)-1H-pyrazol-1-yl)benzenesulfonamide inhibits the reaction [4-(N-methyl-N-nitrosamino)-1-(3-pyridyl)-1-butanone results in decreased expression of TP53 protein] (PMID 18805435)
- 4-(5-(4-chlorophenyl)-3-(trifluoromethyl)-1H-pyrazol-1-yl)benzenesulfonamide inhibits the reaction [Nicotine results in decreased expression of TP53 protein] (PMID 18805435)
- 4-(5-(4-chlorophenyl)-3-(trifluoromethyl)-1H-pyrazol-1-yl)benzenesulfonamide inhibits the reaction [[Water Pollutants results in increased abundance of naphthenic acid] which results in increased expression of TP53 mRNA] (PMID 35259347)

Effects on cell and tissue processes:
- 4-(5-(4-chlorophenyl)-3-(trifluoromethyl)-1H-pyrazol-1-yl)benzenesulfonamide results in decreased cell cycle, in Stomach, Cell Line, Tumor (PMID 18805435)
- 4-(5-(4-chlorophenyl)-3-(trifluoromethyl)-1H-pyrazol-1-yl)benzenesulfonamide inhibits the reaction [4-(N-methyl-N-nitrosamino)-1-(3-pyridyl)-1-butanone results in increased cell population proliferation], in Stomach, Cell Line, Tumor (PMID 18805435)
- 4-(5-(4-chlorophenyl)-3-(trifluoromethyl)-1H-pyrazol-1-yl)benzenesulfonamide inhibits the reaction [Nicotine results in increased cell population proliferation], in Stomach, Cell Line, Tumor (PMID 18805435)
- 4-(5-(4-chlorophenyl)-3-(trifluoromethyl)-1H-pyrazol-1-yl)benzenesulfonamide inhibits the reaction [[[Water Pollutants results in increased abundance of naphthenic acid] which results in increased prostaglandin secretion] which results in increased secretion of Dinoprostone], in Trophoblasts, Cell Line, Transformed (PMID 35259347)
